Deposition of Energy Leading to Learning and Memory Impairment (part 1 of 2)
Adverse outcome pathway 483, AOP-Wiki
OECD status: WPHA/WNT Endorsed

Abstract:
The central nervous system (CNS) is the main processing center of the body and is comprised of the brain and spinal cord. Some diseases of the CNS, including neurodegenerative diseases such as cognitive decline and dementia, are associated with advancing age. However, unwanted exposure to stressors may promote or accelerate these disorders. For example, ionizing radiation is an exposure which can disrupt cellular homeostasis in the brain. Herein, an adverse outcome pathway (AOP) is described from the molecular initiating event (MIE) of deposition of energy to the adverse outcome (AO) of learning and memory impairment. This AOP uses well-understood mechanistic events that encompass oxidative stress, DNA damage, tissue resident cell activation, altered stress response signaling, neuroinflammation, and their interactions, leading to eventual abnormal neural remodeling. The empirical evidence to support this AOP is primarily derived from studies that utilize ionizing radiation stressors relevant to space travel and radiotherapy treatments. Following deposition of energy (MIE, KE#1686), the adjacent key events are oxidative stress (KE#1392), tissue resident cell activation (KE#1492) and increased DNA strand breaks (KE#1635). Uncontrolled radical production within the cell has an adjacent connection with increased DNA strand breaks (KE#1635), altered stress response signaling (KE#2244) and tissue resident cell activation (KE#1492). Tissue resident cell activation has an adjacent connection to increased proinflammatory mediators (KE#1493). Prolonged neuroinflammation and altered stress response signaling have adjacent connections with abnormal neural remodeling (KE#2098) and subsequently learning and memory impairment (AO, KE#341). The AOP also includes multiple non-adjacent connections between key events. The overall weight of evidence for this AOP is moderate. Despite multiple knowledge gaps that are present, the evidence demonstrates a high-level of biological plausibility. The quantitative understanding is low as there is high uncertainty in the quantitative predictions between the KEs. This AOP has wide applicability and is particularly relevant to exposures from long-duration space flight and medical exposures using radiation therapy.

Events in order:
1. Molecular initiating event: Deposition of Energy [molecular level]
2. Key event: Increase, Oxidative Stress [molecular level]
3. Key event: Tissue resident cell activation [cellular level]
4. Key event: Increase, DNA strand breaks [molecular level]
5. Key event: Altered Stress Response Signaling [molecular level]
6. Key event: Increase, Pro-Inflammatory Mediators [tissue level]
7. Key event: Increase, Abnormal Neural Remodeling [tissue level]
8. Adverse outcome: Impairment, Learning and memory [individual level]

Causal links:
- Deposition of Energy -> Increase, Oxidative Stress (adjacent, evidence high, quantitative understanding moderate)
- Deposition of Energy -> Tissue resident cell activation (adjacent, evidence moderate, quantitative understanding moderate)
- Deposition of Energy -> Increase, DNA strand breaks (adjacent, evidence high, quantitative understanding high)
- Increase, Oxidative Stress -> Altered Stress Response Signaling (adjacent, evidence high, quantitative understanding low)
- Increase, Oxidative Stress -> Tissue resident cell activation (adjacent, evidence moderate, quantitative understanding low)
- Increase, Oxidative Stress -> Increase, DNA strand breaks (adjacent, evidence moderate, quantitative understanding moderate)
- Tissue resident cell activation -> Increase, Pro-Inflammatory Mediators (adjacent, evidence moderate, quantitative understanding low)
- Increase, DNA strand breaks -> Increase, Abnormal Neural Remodeling (adjacent, evidence moderate, quantitative understanding low)
- Increase, DNA strand breaks -> Altered Stress Response Signaling (adjacent, evidence moderate, quantitative understanding low)
- Increase, Pro-Inflammatory Mediators -> Increase, Abnormal Neural Remodeling (adjacent, evidence moderate, quantitative understanding low)
- Altered Stress Response Signaling -> Increase, Abnormal Neural Remodeling (adjacent, evidence moderate, quantitative understanding low)
- Increase, Abnormal Neural Remodeling -> Impairment, Learning and memory (adjacent, evidence moderate, quantitative understanding low)
- Deposition of Energy -> Increase, Abnormal Neural Remodeling (non-adjacent, evidence moderate, quantitative understanding low)
- Deposition of Energy -> Impairment, Learning and memory (non-adjacent, evidence moderate, quantitative understanding low)
- Increase, Pro-Inflammatory Mediators -> Impairment, Learning and memory (non-adjacent, evidence moderate, quantitative understanding low)

Prototypical stressors: Ionizing Radiation

Taxa (evidence): human (moderate), mouse (high), rat (high), rabbit (low), dog (low), pigs (low), cow (low)
Life stages: All life stages (high)
Sex: Unspecific (high), Male (moderate), Female (low)

Background:
Understanding the impact of ionizing radiation on CNS is essential as there are many possibilities for humans to be exposed to ionizing radiation including from medical procedures, accidental or wartime exposures, and occupational exposures, such as industrial radiographers or astronaut crewmembers. Various studies have reported cognitive deficits after high-doses of radiation exposure from radiotherapy, though there is a reported individual variability in human cohorts (Greene-Schloesser et al., 2012; Katsura et al., 2021; Turnquist et al., 2020). In preclinical animal models, studies suggest that even low-to-moderate doses of ionizing radiation from heavy ions can cause structural and functional impairments to the CNS including reductions in neurogenesis, changes in dendritic properties, activation of glial cells, leading to neural remodeling (Cekanaviciute et al., 2018; Kiffer et al., 2019b). However, how key changes in structural and functional properties of the CNS from ionizing radiation exposure are related to changes in cognitive function have yet to be delineated. Furthermore, preclinical studies also suggest that ionizing radiation may impact two major cognitive processes: learning and memory. Learning is the ability to create new associative or non-associative relationships and memory is the ability to recall sensory, short-term or long-term information (Desai et al., 2022, Kiffer et al., 2019b). Both learning and memory involve multiple brain areas including the hippocampal region, as well as the amygdala, the prefrontal cortex and the basal ganglia (Cucinotta et al., 2014; Desai et al., 2022; NCRP Commentary, 2016). The link between learning and memory is complexly intertwined, as their processes share mechanisms such as changes in neuronal plasticity, alternations in neurotransmitter release and reuptake and alterations in gray and white matter structure (Toricelli et al., 2021). Thus far, direct pathways linking ionizing radiation to key cellular and molecular events leading to an AO of impaired learning and memory have not been established.
This AOP can serve as a foundational pathway for expansion to other cognitive disorders and CNS diseases from an MIE of deposition of energy. The strength of this AOP is in its rigorous and systematic collection and evaluation of evidence with moderate to high levels of qualitative evidence supporting the KERs.

Development strategy:
The development strategy for this AOP has been described by Kozbenko et al., 2022. In brief, a structured literature search was conducted that included screening and prioritization of the references. Initial searches involved study inclusion through key words relevant to the MIE and AO, followed by focused searches for each of the KEs and KERs. Studies at all levels of biological organization, regardless of the species, life stage, or sex, were considered. References were excluded using a Population, Exposure, Outcome, Endpont (PEOE) statement. Studies were included if they met definitions of a population (human, mouse, rat, etc.), exposure (i.e., radiation), and/or mention of one of the key events (KEs) or outcome (AO) of interest. Studies were excluded if they lacked full text, and/or were not a peer-reviewed manuscript (i.e., thesis/dissertations, presentations, posters or conference abstracts). Non-English studies were included provided the data could be identified within the abstract. Relevant studies were identified in the context of the modified Bradford Hill criteria, which contain biological plausibility, temporal-, dose-, incidence-concordance, and essentiality.
The research strategy for this AOP has been described by Kozbenko et al., 2022. In brief, all data went through a systematic screening process for its collection and inclusion into the AOP. This included structured literature searches as well as additional screenings and prioritization of the references. Initial searches included key words for the MIE and AO, followed by focused searches for each of the keywords involved in the KEs and KERs. Studies at all levels of biological organization, regardless of the species, life stage, or sex, were considered. References were further screened using a Population, Exposure, Endpoint, and Outcome (PEOE) statement. Studies were excluded if they did not contain definitions of a population (human, mouse, rat, etc.), exposure (i.e., ionizing radiation), and/or mention of one of the key events (KEs) or outcome (AO) of interest. Studies were also excluded if they lacked full text, and/or were not a peer-reviewed manuscript (i.e., thesis/dissertations, presentations, posters or conference abstracts). Non-English studies were included provided the data could be identified within the abstract. Relevant studies were identified in the context of the modified Bradford Hill criteria, which contain biological plausibility, temporal-, dose-, incidence-concordance, and essentiality.
Pre-screening was completed using SWIFT Review (http://www.sciome.com/swift-review/version 1.43). In SWIFT, software generated tags were created based on study abstracts that helped group references and create lists to aid in prioritizing relevant studies. Reviewers could include or exclude references based on the tags and abstracts. DistillerSR (Evidence Partners. www.evidencepartners.com/products/distillersr-systematic-reviewsoftware released 12.06.2020 version 2.34.0R) was then used in a three-level screening exercise: Title and Abstract (Level 1), Full-Text (Level 2), and Data Extraction (Level 3). Screeners used the PEOE statement to assess relevance for inclusion or exclusion. At the data extraction level, screeners extracted data supporting the Bradford Hill criteria, taxonomic applicability, and life-stage applicability. A final screening of all studies was done manually to ensure data was relevant to the KERs in the pathway in the context of the Bradford Hill criteria. Note that not all types of stressors and associated exposure parameters support each KER. Since KERs are independent units from the rest of the AOP and can support multiple AOs, some macromolecular KERs may include studies from cell types (e.g., lens cells) and stressors (e.g., UV) not directly relevant to the AO.

Evidence for chemical initiation (Deposition of Energy):
It is well documented that ionizing radiation( (eg. X-rays, gamma, photons, alpha, beta, neutrons, heavy ions) leads to energy deposition on the atoms and molecules of the substrate. Many studies, have demonstrated that the type of radiation and distance from source has an impact on the pattern of energy deposition (Alloni, et al. 2014). High linear energy transfer (LET) radiation has been associated with higher-energy deposits (Liamsuwan et al., 2014) that are more densely-packed and cause more complex effects within the particle track (Hada and Georgakilas, 2008; Okayasu, 2012ab; Lorat et al., 2015; Nikitaki et al., 2016) in comparison to low LET radiation. Parameters such as mean lineal energy, dose mean lineal energy, frequency mean specific energy and dose mean specific energy can impact track structure of the traversed energy into a medium (Friedland et al., 2017). The detection of energy deposition by ionizing radiation can be demonstrated with the use of fluorescent nuclear track detectors (FNTDs). FNTDs used in conjunction with fluorescent microscopy, are able to visualize radiation tracks produced by ionizing radiation (Niklas et al., 2013; Kodaira et al., 2015; Sawakuchi and Akselrod, 2016). In addition, these FNTD chips can quantify the LET of primary and secondary radiation tracks up to 0.47 keV/um (Sawakuchi and Akselrod, 2016). This co-visualization of the radiation tracks and the cell markers enable the mapping of the radiation trajectory to specific cellular compartments, and the identification of accrued damage (Niklas et al., 2013; Kodaira et al., 2015). There are no known chemical initiators or prototypes that can mimic the MIE.

Regulatory relevance (Impairment, Learning and memory):
A prime example of impairments in learning and memory as the adverse outcome for regulatory action is developmental lead exposure and IQ function in children (Bellinger, 2012). Most methods are well established in the published literature and many have been engaged to evaluate the effects of developmental thyroid disruption. The US EPA and OECD Developmental Neurotoxicity (DNT) Guidelines (OCSPP 870.6300 or OECD TG 426) as well as OECD TG 443 (OECD, 2018) both require testing of learning and memory (USEPA, 1998; OECD, 2007) advising to use the following tests passive avoidance, delayed-matching-to-position for the adult rat and for the infant rat, olfactory conditioning, Morris water maze, Biel or Cincinnati maze, radial arm maze, T-maze, and acquisition and retention of schedule-controlled behavior. These DNT Guidelines have been deemed valid to identify developmental neurotoxicity and adverse neurodevelopmental outcomes (Makris et al., 2009).
Also, in the frame of the OECD GD 43 (2008) on reproductive toxicity, learning and memory testing may have potential to be applied in the context of developmental neurotoxicity studies. However, many of the learning and memory tasks used in guideline studies may not readily detect subtle impairments in cognitive function associated with modest degrees of developmental thyroid disruption (Gilbert et al., 2012).

Overall assessment:
This AOP was derived from data that investigates the CNS of humans, animals and cellular models following predominantly exposure to ionizing radiation. The AOP is qualitative in nature and not intended to be specific to any particular exposure parameter. The exposure parameters informing the AOP include doses of moderate-high (>1 Gy) and both high and low-LET radiation qualities. However, the extent to which cognitive deficits exist at low-to-moderate ionizing radiation doses (0.1 Gy - 1 Gy) across all the KEs in the AOP remains incompletely understood as limited empirical evidence was retrieved to support this understanding. Since KERs are independent units from the rest of the AOP and can support multiple AOs, some macromolecular KERs may include studies from cell types (e.g., lens cells) and stressors (e.g., UV) not relevant to the AO.
The goal of this AOP is to identify the qualitative biological perturbations of the MIE of deposition of energy through the molecular, cellular and tissue-level KEs that lead to abnormal neural remodeling and the AO of impaired learning and memory. While neural remodeling is a natural process that allows the brain to continue to adapt, long-term exposure to stressors such as the space environment (e.g., microgravity and space radiation) may lead to chronic inflammation and possible changes in structure and function of neural cells ultimately resulting in cognitive deficits. The progression of KEs along the proposed hypothetical AOP is driven by persistent oxidative stress and chronic release of pro-inflammatory markers, creating an environment of neuroinflammation. The KEs chosen for this AOP had adequate empirical evidence, however, other KEs may be added later to incorporate new mechanisms and AOs into its broader network. Since the AOP is stressor agnostic, this pathway is applicable to impaired learning and memory in the context of multiple stressors of deposition of energy including ionizing radiation exposure from space travel and radiotherapy.
Biological Plausibility
The overall biological plausibility in this AOP is high. The KERs in the AOP have either moderate or high evidence for the mechanistic understanding of the relationships between the upstream and downstream KEs. The KEs are well-studied, and an understanding of the structural and functional linkages are well-established.
This AOP is initiated with deposition of energy. Deposition of energy can damage DNA via direct mechanisms, by which the electrons ionize DNA molecules themselves, or via indirect mechanisms, by which the ionization of water produces hydroxyl radicals that can damage DNA bases causing DNA strand breaks (Nikjoo et al., 2016; Wilkinson et al., 2023) or directly upregulating enzymes involved in reactive oxygen and nitrogen species (RONS) production (i.e., catalase) (de Jager, Cockrell and Du Plessis, 2017). Both reactive oxygen species (ROS) as well as reactive nitrogen species (RNS) (Ahmadi et al., 2022; Karimi et al., 2017; Slezak et al., 2015; Tahimic & Globus, 2017; Wang et al., 2019a) may be produced after deposition of energy. If RONS cannot be eliminated quickly and efficiently by the cell’s defense system, oxidative stress ensues (Balasubramanian, 2000; Ganea & Harding, 2006; Karimi et al., 2017). Within the brain, oxidative stress can lead to the activation of microglial cells (Fishman et al., 2009; Schnegg et al., 2012; Zhang et al., 2017) and astrocytes (Daverey & Agrawal, 2016; Wang et al., 2017). These cells then release pro-inflammatory mediators and initiate antioxidant defenses (Lee, Cha & Lee, 2021; Simpson & Oliver, 2020). However, if the antioxidant capacity is overwhelmed, chronic inflammation may result.
Oxidative stress can also lead to altered stress response signaling. Directly, ROS causes oxidation of amino acid residues resulting in conformational changes, protein expansion, and protein degradation. This can cause changes in the activity and level of signaling proteins (Ping et al., 2020; Li et al., 2013). Oxidation of key functional amino acids can also alter the activity of signaling proteins, resulting in downstream alterations in signaling pathways (Ping et al., 2020; Schmidt-Ullrich et al., 2000; Valerie et al., 2007; Lehtinen & Bonni, 2006; Ramalingam & Kim, 2012). DNA strand breaks from oxidative damage can activate DNA damage response signaling and modify the expression of other signaling proteins (Ping et al., 2020; Nagane et al., 2021; Schmidt-Ullrich et al., 2000; Valerie et al., 2007).
Both increased pro-inflammatory mediators and altered stress response signaling can lead to abnormal neural remodeling. Various pro-inflammatory cytokines can affect neural activity/function, the most common being IL-1β, TNF-α, IL-6 and IFN-γ. During an inflammatory response, these cytokines act on different receptors to initiate several signaling pathways to induce neuronal degeneration, apoptosis or to propagate further pro-inflammatory responses (Mousa & Bakhiet, 2013; Prieto & Cotman, 2018). These signaling pathways include, but are not limited to PI3K/Akt pathways, MAPK pathways, senescence signaling, and apoptosis pathways. The PI3K/Akt and MAPK pathways are involved in many processes in neurons, including cell survival, morphology, proliferation, differentiation, and synaptic activity (Davis and Laroche, 2006; Falcicchia et al., 2020; Long et al., 2021; Mazzucchelli and Brambilla, 2000; Mielke and Herdegen, 2000; Nebreda and Porras, 2000; Rai et al., 2019; Rodgers and Theibert, 2002; Sherrin, Blank, and Todorovic, 2011). The apoptosis pathway decreases cell number, while senescence signaling can influence the regenerative potential of the cell and therefore, neurogenesis (Betlazar et al., 2016; McHugh and Gil, 2018; Mielke and Herdegen, 2000). Disruptions to components of these pathways will lead to abnormal neural remodeling, which includes alterations in both morphological properties and functional properties of the neurons (Betlazar et al., 2016; Davis and Laroche, 2006; Mazzucchelli and Brambilla, 2000; Nebreda and Porras, 2000). However, the biological changes that follow perturbation of these pathways is not understood in every context and cell type, making the biological plausibility for this relationship moderate (Nebreda and Porras, 2000). Decreased morphological properties of neurons, including reductions in dendritic complexities and spine densities, as well as altered functional properties of neurons including altered synaptic signaling and neurogenesis, has been associated with learning and memory impairment (Bálentová & Adamkov, 2020; Hladik & Tapio, 2016; Monje & Palmer, 2003; Romanella et al., 2020; Tomé et al., 2015).
Empirical Support (Temporal, Dose, and Incidence Concordance)
This AOP demonstrates moderate empirical evidence to support the modified Bradford Hill criteria. Overall, many studies demonstrated that upstream KEs occurred at lower or the same doses and at earlier or the same times as downstream KEs. There were some inconsistencies where the KEs were only measured at one dose or time. The evidence collected was gathered from various studies using in vitro and in vivo rat, mice, rabbit, squirrel, bovine and human models. Various stressors were applied, including UV, UVB, UVA, gamma ray, X-ray, protons, alpha particle, neutron, and heavy ion irradiation.
Regarding time concordance, deposition of energy occurs immediately following irradiation, and downstream events will always occur at a later time-point. DNA damage occurs within nanoseconds of deposition of energy with DNA strand breaks measured from seconds to minutes later and altered signaling measured minutes to days later (Acharya et al., 2010; Antonelli et al., 2015; Mosconi et al., 2011; Rogakou et al., 1999; Rothkamm and Lo, 2003; Sabirzhanov et al., 2020; Zhang et al., 2017). Rapid increases in ROS (Limoli et al., 2004; Giedzinski et al., 2005; Suman et al., 2013) and activation of microglia and astrocytes have been observed within hours of irradiation and can persist for 12 months (Kyrkanides et al., 1999; Hwang et al., 2006; Suman et al., 2013). For tissue resident cell activation and increase in pro-inflammatory mediators, studies generally show that these events occur at a similar time frame (Parihar et al., 2018; Liu et al., 2010; Dong et al., 2015; Lee et al., 2010; Zhou et al., 2017). The alteration of signaling pathways is a molecular-level KE like oxidative stress, and both can occur concurrently (Xu et al., 2019), although increased ROS levels can be initiated significantly before altered stress response signaling (Suman et al., 2013). Abnormal neural remodeling has been observed at various time points from hours to months after exposure to a stressor, and its upstream KEs (altered signaling and increased pro-inflammatory mediators) generally appear earlier (Kanzawa et al., 2006; Limoli et al., 2004; Pius-Sadowska et al., 2016) or at similar times, respectively (Zonis et al., 2015; Wong et al., 2004, Green et al., 2012; Ryan et al., 2013; Vallieres et al., 2002). In response to irradiation, impaired learning and memory is typically observed at similar time-points as markers of abnormal neural remodeling due to the timing of measurements (Raber et al., 2004; Parihar et al., 2016; Madsen et al., 2003; Winocur et al., 2006; Rola et al., 2004).
Regarding dose concordance, multiple studies also demonstrate that the upstream KEs occur at lower or the same doses as downstream KEs as energy is deposited immediately at any dose of radiation. Some studies report a linear-dose-dependent increases in DNA strand breaks for a large range of doses (Antonelli et al., 2015; Hamada et al, 2006; Rübe et al., 2008). In addition, neural precursor cells irradiated with protons at 1, 2, 5 and 10 Gy showed a dose-dependent increase in ROS levels (Giedzinski et al., 2005). In another study, activation of microglia and astrocytes were seen at doses as low as 5 cGy that persisted to 30 cGy (Parihar et al., 2018). However, dose concordance is not consistently observed across studies, which can be attributed to differences in experimental design. Some studies also only measured the KEs at one dose, which presented further inconsistencies.
Few studies showed incidence concordance where the upstream KE demonstrated a greater change than the downstream KE following a stressor. Not all KERs displayed an incident-concordant relationship, but for those that did, only a small proportion of the empirical evidence supported this relationship. For example, mice exposed to 2 Gy of gamma irradiation showed increases of pro- apoptotic markers p53 and BAX by 8.4- and 2.3-fold, respectively. A 0.6-fold decrease in Bcl-2 (anti-apoptotic marker) was also observed, and gamma rays cause a decrease in cortical thickness by 0.9-fold (Suman et al., 2013).
Uncertainties, Inconsistencies, and Data Gaps
There are a few inconsistencies in this AOP. Some studies show sex-specific changes in the KEs. For example, two studies reported that tissue resident cell activation was not affected in female mice after 0.3 and 0.5 Gy of radiation (Krukowski et al., 2018a; Parihar et al., 2020) while a separate study showed that only female mice had activated cells after 2 Gy (Raber et al., 2019). Another study reported a greater radiation-induced reduction in neurogenesis in male mice compared with female mice (Kalm et al., 2013). More research is necessary to identify if these results are sex-specific or due to other modulating factors.
There have been some inconsistencies reported in the KER Deposition of Energy (KE#1686) to Increase DNA Strand Breaks (KE#1635). For example, dose-rates and radiation quality may influence dose-response relationships (Brooks et al., 2016, Sutherland et al., 2000; Nikjoo et al., 2001; Jorge et al., 2012). More research is necessary to understand the impact low-doses of ionizing radiation exposure on DNA damage as some studies report low-dose exposures may invoke protection against spontaneous genomic damage (as reviewed by ICRP (2007) and UNSCEAR (2008)).
Anatomical location of change in the KEs may impact its response. For example, in response to ionizing radiation, changes occurred in hippocampal dendritic spines CA1 subregion of hippocampus but not in the dorsal dentate gyrus (Kiffer et al., 2019a).
Changes in KEs and the AO may be dose and stressor specific when assessed using animal models. For example, cue feared conditioning, a measure of learning and memory had different responses in mice at 0.2 Gy vs. 1 Gy of 28Si exposure (Whoolery et al., 2017). Also in mice, object memory was impaired after 0.1 or 0.25 Gy 16O exposure and social novelty learning was impaired after 0.25 Gy 16O exposure, but neither dose impaired short-term spatial memory (Kiffer et al., 2019a).
Changes in signaling pathways may provide inconsistent outcomes related to abnormal neural remodeling. For example, the p38 pathway is involved in many, often opposing, biological processes (Nebreda and Porras, 2000). Furthermore, the MAPK pathways can exhibit varied responses after exposure to oxidative stress (Azimzadeh et al., 2015).
Many studies do not report direct measures of oxidative stress. As free radicals are quickly scavenged, the quantitative understanding of this relationship can be inconsistent, due to varied response of antioxidant enzymes across experimental conditions and time measurements. This has led to some inconsistencies within the KERs. For example, in contrast to other studies demonstrating an increase in oxidative stress following deposition of energy, neutron radiation decreased malondialdehyde, a product of oxidative stress (Chen et al., 2021).
The scope of several KEs in this AOP is broad and this reflects a level of uncertainty in exact endpoints that specifically link to the AO, therefore several KEs (e.g. abnormal neural remodeling and signaling pathways) are defined by multiple structural and functional measurements.
Inflammatory markers exhibit a dual role, with the capacity for both anti-inflammatory and pro-inflammatory actions. Variables such as concentration, timing, and the specific microenvironment play pivotal roles in determining whether a mediator acts in a pro-inflammatory or anti-inflammatory manner (Lawrence & Gilroy, 2007; Nathan & Ding, 2010).
The use of different assays to assess the KEs may lead to variations in the quantitative understanding of observations across studies.
Limited data is available to support an understanding of oxidative stress and pro-inflammatory mediators at low doses < 0.1 Gy.
Finally, many of the KERs do not include studies in humans. More research could be needed to observe these relationships in human models.
There were multiple challenges present in the development of this AOP which identified numerous gaps in the data. The majority of the evidence for this AOP is extracted from preclinical animal and cellular models. Therefore, the low availability of human studies presents a challenge as translation of the animal and cellular models to humans is difficult due to differences in physiology, methods and measurements. In addition, although both age and sex are listed as modulating factors, there is more research necessary to elucidate the interaction between age and sex on the KEs, particularly how these factors may modulate the causal connectivity of the relationships and the AO. Direct comparisons between studies were also difficult due to differences in model, radiation quality, dose, dose rate and endpoint which led to some inconsistencies. Many studies reported limited dose ranges or time-points and often measured a single KE, limiting evidence for direct KERs. The current AOP has low quantitative evidence supporting the KERs, however, this AOP can be expanded with experiments that further exemplify the level of dose- and time- concordance across multiple endpoints. This will improve the quantitative understanding of the relationships which can then support the development of risk models and tools for mitigating risk.

Domain of applicability:
This AOP is relevant to vertebrates, such as humans, mice, rats. The taxonomic evidence supporting the AOP comes from the use of human (Homo sapiens), human-derived cell line, beagle dog (Canis lupus familiaris), rat (Rattus orvegicus), and mouse (Mus musculus) studies. Across all species, most available data was derived from adult and adolescent models with a moderate to high level of evidence compared to less available data from preadolescent models. Many of the KEs demonstrated moderate to high evidence for males and low evidence for females. In multiple KEs, sex was unspecified.

Essentiality of the key events:
Overall, the KEs in this AOP demonstrate moderate essentiality. Essentiality is demonstrated when upstream KEs are blocked or inhibited eliciting a change in the downstream KE.
Essentiality of the Deposition of Energy (MIE, KE#1686)
-
Deposition of energy is difficult to test for essentiality as deposition of energy is a physical stressor and cannot be blocked/decreased using chemicals. Since deposited energy initiates events immediately, the removal of deposited energy, a physical stressor, also supports the essentiality of the key event. Studies that do not deposit energy are observed to have no downstream effects.
Essentiality of Oxidative Stress (KE#1392)
-
The effect of antioxidants on altered stress response signaling (KE#2244)
-
Antioxidants including Melandrii Herba extract, N-acetyl-L-cysteine (NAC), gallocatechin gallate/epigallocatechin-3-gallate, Cornus officinalis (CC) and fermented CC (FCC), L-165041, fucoxanthin, and edaravone were shown to decrease phosphorylation of MAPKs such as ERK1/2, JNK1/2 and p38 after exposure to radiation, H2O2 or lipopolysaccharide (LPS) (Lee et al., 2017; Deng et al., 2012; Park et al., 2021; Tian et al., 2020; Schnegg et al., 2012; Zhao et al., 2017; Zhao et al., 2013; El-Missiry et al., 2018).
-
The effects of antioxidants on tissue resident cell activation (KE#1492)
-
Antioxidants including Kukoamine A (KuA) and curcumin were found to reduce levels of microglia and astrocyte activation (Zhang et al. 2017; Daverey & Agrawal, 2016; Wang et al., 2017).
-
The effect of knocking out a ROS-producing enzyme
-
A knockout model of mitochondrial superoxide dismutase 2 (SOD2) resulted in an increase in reactivity of microglial cells (Fishman et. al 2009).
Essentiality of Increase, DNA Strand Breaks (KE#1635)
-
The effects of blocking DNA strand breaks on altered stress response signaling (KE#2244)
-
Treatment with mesenchymal stem cell-conditioned medium (MSC-CM) reduced γ-H2AX, decreased the levels of p53, Bax, cleaved caspase 3 and increased the levels of Bcl-2 in HT22 cells irradiated with 10 Gy of X-rays (Huang et al., 2021).
-
The inhibition of microRNA (miR)-711 decreased levels of DNA damage markers, p-ATM, p-ATR and γ-H2AX, and decreased signaling molecules including p-p53, p21 and cleaved caspase 3 (Sabirzhanov et al., 2020).
-
The effects of blocking DNA strand breaks on abnormal neural remodeling (KE#2098)
-
Treatment of HT22 hippocampal neuronal cells with minocycline inhibited the expression of γ-H2AX and the p-ATM/ATM ratio as well as reduced apoptosis following X-ray exposure (Zhang et al., 2017). Similarly, MSC-CM reduced the expression of γ- H2AX and reduced apoptosis, reversing the changes induced by X-ray radiation (Huang et al., 2021).
-
Lithium chloride was also shown to reduce γ-H2AX levels and increase proliferation in neural stem cells irradiated with 60Co gamma rays (Zanni et al., 2015).
Essentiality of Altered Stress Response Signaling (KE#2244)
-
The effects of modulating cell signaling on abnormal neural remodeling (KE#2098)
-
Knockout models of key molecules in the MAPK pathways and apoptotic pathway reduced apoptotic activity and restored neuron numbers induced by simulated ischemic stroke or radiation (Tian et al., 2020; Chow, Li and Wong, 2000; Limoli et al., 2004).
-
Inhibition of key signaling molecules involved in the MAPK pathways and the PI3K/Akt pathway restored neural stem cell numbers, neuronal differentiation, and neuronal structure induced by radiation (Eom et al., 2016; Kanzawa et al., 2006; Zhang et al. 2018)
Essentiality of Tissue Resident Cell Activation (KE#1492)
-
The effects of modulating cell activation on pro-inflammatory mediators (KE#1493)
-
Drugs including tamoxifen, retinoic acid, N-acetyl-L-cysteine (NAC), SP 600125 (SP), a specific c-jun kinase inhibitor, and NS- 398, a microglial activator attenuated the activation of tissue-resident cells and consequently reduced the levels of pro- inflammatory mediators (Liu et al., 2010; van Neerven et al., 2010; Komatsu et al., 2017; Ramanan, 2008; Kyrkanides et al., 2002).
Essentiality of Pro-Inflammatory Mediators (KE#1493)
-
The effects of modulating pro-inflammatory mediators on abnormal neural remodeling (KE#2098)
-
Treatments including MW-151, a selective inhibitor of pro-inflammatory cytokine production, KuA, and histamine restored neurogenic signaling, hippocampal apoptosis, and neuronal complexity (Jenrow et al., 2013; Zhang et al., 2017; Saraiva et al., 2019).
-
Multiple studies use cytokine receptor antagonists or knock-out key receptors to block the effects of IL-1β, TNF-α, and CCL2, which preserves neuron survival (Green et al., 2012; Ryan et al., 2013; Wu et al., 2012; Chen and Palmer, 2013).
-
Complement component 3 (C3) knockout models also caused increased synaptic number, reduced neuron loss and ameliorated synaptic morphology impairment (Shi et al., 2017).
-
The effects of modulating pro-inflammatory mediators on learning and memory impairment (AO, KE#341)
-
Anti-inflammatory drugs or hormones including MW-151, a selective inhibitor of pro-inflammatory cytokine production, lidocaine, an anesthetic with anti-inflammatory properties, ethyl-eicosapentaenoate (E-EPA) and 1-[(4-nitrophenyl)sulfonyl]-4- phenylpiperazine (NSPP), both of which are anti-inflammatory drugs and α-Melanocyte stimulating hormone (α-MSH), which antagonizes the effects of pro-inflammatory cytokines, have rescued the impairments seen in learning and memory (Bhat et al., 2020; Gonzalez et al., 2009; Jenrow et al., 2013; Taepavarapruk & Song, 2010; Tan et al., 2014).
Essentiality of Abnormal Neural Remodeling (KE#2098)
No identified studies describe essentiality of abnormal neural remodeling as it cannot be blocked / decreased using chemicals

Weight of evidence:
Biological Plausibility
1. Support for Biological Plausibility of KERs | Defining Question | High (Strong) | Moderate | Low (Weak)
Is there a mechanistic relationship between KEup and KEdown consistent with established biological knowledge? | Extensive understanding of the KER based on extensive previous documentation and broad acceptance; Established mechanistic basis | KER is plausible based on analogy to accepted biological relationships, but scientific understanding is not completely established | There is empirical support for statistical association between KEs, but the structural or functional relationship between them is not understood
Deposition of Energy (MIE, KE#1686) → Oxidative Stress (KE#1392) | High There is high evidence surrounding the biological plausibility of deposition of energy leading to increased oxidative stress. When energy reaches a cell, it reacts with water and organic materials to produce ROS. Oxidative stress occurs when antioxidant systems cannot eliminate ROS.
Deposition of Energy (MIE, KE#1686) → Tissue Resident Cell Activation (KE#1492) | High There is high evidence surrounding biological plausibility of deposition of energy leading to tissue resident cell activation. It is well understood that deposition of radiation energy leads to a recruitment of immune cells within the local tissue which can induce an immune and inflammatory response, characterized by the recruitment and activation of local macrophages in the brain.
Oxidative Stress (KE#1392) → Increase, DNA Strand Breaks (KE#1635) | High There is high evidence surrounding biological plausibility of oxidative stress leading to DNA strand breaks. Oxidative stress can induce DNA damage by oxidizing or deleting DNA bases leading to strand breaks.
Increase, DNA Strand Breaks (KE#1635) → Altered Stress Response Signaling (KE#2244) | High There is high evidence surrounding biological plausibility of increased DNA strand breaks to altered stress response signaling. DNA strand breaks induce DNA damage responses which result in the induction of various stress response signaling.
Oxidative Stress (KE#1392) → Tissue Resident Cell Activation (KE#1492) | Moderate There is moderate evidence surrounding biological plausibility of increased oxidative stress leading to tissue resident cell activation. Increases in oxidative stress elicits activation of microglial cells and astrocytes in the brain. Activated microglia and astrocytes release pro-inflammatory mediators and promote antioxidant defenses. Feedforward and feedback loops of RONS and inflammatory pathways make the direct link between oxidative stress and microglial cell or astrocyte activation difficult to discern.
Oxidative Stress (KE#1392) → Altered Stress Response Signaling (KE#2244) | High There is high evidence surrounding the biological plausibility of increased oxidative stress to altered stress response signaling. Oxidative stress can lead to altered stress response signaling both directly and indirectly. Directly, oxidative stress conditions can lead to oxidation of amino acid residues. This causes conformational changes, protein expansion, and protein degradation, leading to changes in the activity and level of signaling proteins that result in downstream alterations in signaling pathways. Indirectly, oxidative stress can damage DNA causing changes in the expression of signaling proteins as well as the activation of DNA damage response signaling.
Altered Stress Response Signaling (KE#2244) → Increase, Abnormal Neural Remodeling (KE#2098) | Moderate There is moderate evidence surrounding biological plausibility of altered stress response signaling to abnormal neural remodeling. Abnormal neural remodeling is controlled by signaling pathways in the brain, including PI3K/Akt pathway, MAPK pathways, senescence pathways, and apoptosis pathways. The PI3K/Akt and MAPK pathways are involved in many processes in neurons, including cell survival, morphology, proliferation, differentiation, and synaptic activity. The apoptosis pathway influences cell numbers, while the senescence pathway can influence neurogenesis. Disruptions to components of these pathways will lead to abnormal neural remodeling in a relationship that is structurally well-understood. However, the biological changes that follow perturbation of these pathways is not understood in every context and cell type.
Tissue Resident Cell Activation (KE#1492) → Increase, Pro-inflammatory Mediators (KE#2097) | High There is high evidence surrounding biological plausibility of tissue resident activation to increase in pro-inflammatory mediators. In the brain, activated astrocytes and microglia undergo gliosis and proliferate, releasing pro-inflammatory mediators and production of cytokines. This response is normal after exposure to pathogens, but prolonged activation can prolong the inflammatory response. Cytokines and chemokines can also increase the permeability of the blood-brain barrier, further increasing pro-inflammatory mediator levels.
Increase, Pro-inflammatory Mediators (KE#2097) → Increase, Abnormal Neural Remodeling (KE#2098) | Moderate There is moderate evidence surrounding the biological plausibility of increased pro-inflammatory mediators to abnormal neural remodeling. There are various pro-inflammatory cytokines that can affect neuronal integrity an inflammatory response and these cytokines act on different receptors to initiate several signaling pathways to induce neuronal degeneration, apoptosis or to propagate pro-inflammatory responses. However, the exact mechanistic relationship remains to be elucidated due to the complexity of cytokine cascading events.
Increase, Abnormal Neural Remodeling (KE#2098) → Impairment, Learning and Memory (AO, KE#341) | Moderate There is moderate evidence surrounding biological plausibility of abnormal neural remodeling leading to impaired learning and memory. Evidence of abnormal neural remodeling, such as reductions in spine density, reduced adult neurogenesis and impaired neuronal networks are associated with cognitive impairments, as evident from studies in multiple different species
Deposition of Energy (MIE, KE# 1686) → Increase, Abnormal Neural Remodeling (KE#2098) | Moderate There is moderate evidence surrounding biological plausibility of deposition of energy to abnormal neural remodeling. Irradiation induces oxidative stress and neuroinflammation, which alter neuronal integrity. Many reviews examine the radiation-induced neural damage and identify correlation with oxidative stress and neuroinflammatory mechanisms.
Deposition of Energy (MIE, KE#1686) → Impairment, Learning and Memory (AO, KE#341) | High There is high evidence surrounding biological plausibility of deposition of energy to impaired learning and memory. Energy deposition in the form of ionizing radiation can result in behavioral changes and impairments in learning and memory. Under normal conditions, diminished cognitive functions is influenced by aging or can occur if there is a predisposition to neurodegenerative diseases such as Alzheimer’s, however, exposure to ionizing radiation may accelerate risk for age-related cognitive decline.
Deposition of Energy (MIE, KE#1686) → Increase, DNA Strand Breaks (KE#1635) | High There is high evidence surrounding biological plausibility of deposition of energy to DNA strand breaks. Direct DNA damage can occur after deposition of energy by direct oxidation of the DNA. Indirect DNA damage from deposition of energy can also occur via generation of ROS that can subsequently oxidize and damage DNA.
Increase, DNA Strand Breaks (KE#1635) → Increase, Abnormal Neural Remodeling (KE#2098) | Moderate There is moderate evidence surrounding biological plausibility of increased DNA strand breaks to increase, abnormal neural remodeling. DNA strand breaks may initiate apoptotic signaling and impact synaptic activity, neural plasticity, differentiation, and proliferation.
Pro-inflammatory Mediators (KE#2097) → Impairment, Learning and Memory (AO, KE#341) | Moderate There is moderate support for the biological plausibility of the key event relationship between pro-inflammatory mediators to impaired learning and memory. In a neuroinflammatory response, pro-inflammatory mediators including cytokines induce physiological and/or structural changes within the brain that can ultimately lead to impaired learning and memory. The exact mechanistic relationship is still unclear due to the complexity of cytokine cascading events.
Empirical Support
Review of the Empirical support for each KER | Defining Question | High (Strong) | Moderate | Low (Weak)
Does KEupstream occur at lower doses and earlier time points than KEdownstream; is the incidence or frequency of KEupstream greater than that for KEdownstream for the same dose of tested stressor? | There is a dependent change in both events following exposure to a wide range of specific stressors (extensive evidence for temporal, dose-response and incidence concordance) and no or few data gaps or conflicting data. | There is demonstrated dependent change in both events following exposure to a small number of specific stressors and some evidence inconsistent with the expected pattern that can be explained by factors such as experimental design, technical considerations, differences among laboratories, etc | There are limited or no studies reporting dependent change in both events following exposure to a specific stressor (i.e., endpoints never measured in the same study or not at all), and/or lacking evidence of temporal or dose-response concordance, or identification of significant inconsistencies in empirical support across taxa and species that don’t align with the expected pattern for the hypothesised AOP
Deposition of Energy (MIE, KE#1686) → Oxidative Stress (KE#1392) | High Ample evidence from in vitro and in vivo rat, mice, rabbit, squirrel, bovine and human models support time and dose response effects related to deposition of energy from various ionizing radiation sources leading to an increase in oxidative stress.
Deposition of Energy (MIE, KE#1686) → Tissue Resident Cell Activation (KE#1492) | Moderate With increasing dose of ionizing radiation, there are increasing amounts of resident tissue activation in both astrocytes and microglial cells. Multiple studies show dose-response and time-response effects with both high and low dose studies, as well as time ranges from hours to months, though additional studies at low-doses would improve empirical support.
Oxidative Stress (KE#1392) → Increase, DNA Strand Breaks (KE#1635) | Moderate Empirical evidence from in vivo and in vitro studies demonstrates increased DNA strand breaks from oxidative stress. Multiple studies show dose-response effects, though time response effects are difficult to monitor for both KEs.
Increase, DNA Strand Breaks (KE#1635) → Altered Stress Response Signaling (KE#2244) | Moderate A few studies demonstrate dose-concordance, and multiple studies demonstrate time-concordance for this relationship. DNA strand breaks were observed prior to altered stress response signaling.
Oxidative Stress (KE#1392) → Tissue Resident Cell Activation (KE#1492) | Moderate The literature demonstrates that an increase in the level of stressor related to oxidative stress results in an increase in cellular activation of microglial cells or astrocytes and this relationship is consistent between studies. However, dose and time concordance are unclear as there is limited data that describes oxidative stress occurring at lower doses or before tissue resident cell activation.
Oxidative Stress (KE#1392) → Altered Stress Response Signaling (KE#2244) | Moderate Many studies demonstrate dose-concordance, and few demonstrate time-concordance for this relationship. Oxidative stress was often observed at lower, or the same doses as altered signaling and sometimes also at earlier times as altered signaling. However, only a few specific stressors are used in this KER and inconsistencies are present, likely due to different experimental designs.
Altered Stress Response Signaling (KE#2244) → Increase, Abnormal Neural Remodeling (KE#2098) | Moderate Many studies demonstrate dose-concordance in multiple signaling pathways. Studies have also shown that signaling pathways are altered before abnormal neural remodeling is observed. However, inconsistent changes in signaling pathways may be due to the context-dependence of signaling pathways as they can have different biological processes.
Tissue Resident Cell Activation (KE#1492) → Increase, Pro-inflammatory Mediators (KE#2097) | Moderate Studies consistently observed changes in astrocyte and microglial activation at lower or the same dose as increased pro-inflammatory mediators and many studies also found changes in astrocyte and microglial activation earlier or at the same time as increased pro-inflammatory mediators. However, inconsistencies could be due to differences in experimental conditions.
Increase, Pro-inflammatory Mediators (KE#2097) → Increase, Abnormal Neural Remodeling (KE#2098) | Moderate There are multiple studies that show time-concordance, though studies on dose-concordance are lacking. Studies suggest that pro-inflammatory mediators are increased before abnormal neural remodeling occurs, reporting changes as early as 3 hours and persisting as long as 3 months. However, additional studies describing dose-concordance would improve empirical support.
Increase, Abnormal Neural Remodeling (KE#2098) → Impairment, Learning and Memory (AO, KE#341) | Moderate Multiple studies suggest dose- and time-response effects of deposited energy leading to abnormal neural remodeling and impaired learning and memory. However, additional studies at low doses would improve empirical support. Also, discrepancies in the data may be due to experimental set up and type of exposure from the stressor.
Deposition of Energy (MIE, KE#1686) → Increase, Abnormal Neural Remodeling (KE#2098) | Moderate Multiple studies suggest dose- and time-response effects of deposition of energy to abnormal neural remodeling. Studies report changes at very low doses. However, responses may be dependent on exposure type. Also, additional studies describing time-concordance would improve empirical support.
Deposition of Energy (MIE, KE#1686) → Impairment, Learning and Memory (AO, KE#341) | Moderate Various studies show that ionizing radiation can lead to impairments in learning and memory in a dose and time dependent manner. Although the impairment to learning and memory is well-studied across various doses and over multiple time points, studies often do not show impaired learning and memory with every cognitive test used, contributing to inconsistency in the relationship.
Deposition of Energy (MIE, KE#1686) → Increase, DNA Strand Breaks (KE#1635) | High There is ample empirical evidence demonstrating the relationship between deposition of energy and increase, DNA strand breaks. Multiple studies in various models show both dose-concordance and time-concordance.
Increase, DNA Strand Breaks (KE#1635) → Increase, Abnormal Neural Remodeling (KE#2098) | Moderate Multiple studies demonstrate that increased DNA strand breaks lead to increased abnormal neural remodeling. However, additional studies describing both dose-concordance and time-concordance would improve empirical support.
Increase, Pro-inflammatory Mediators (KE#2097) → Impairment, Learning and Memory (AO, KE#341) | Moderate Evidence shows that pro-inflammatory mediators increase at lower or the same stressor doses than impaired learning. Also, pro-inflammatory mediators increase before impaired learning and memory is observed. Significant inconsistencies in empirical support across taxa and species that do not align with the expected pattern have not been identified.